ZNF582: innate immunity interactions
Curated in InnateDB. Organism: Homo sapiens.

ZNF582 interacts with PVRL4 (physical association). anti tag coimmunoprecipitation, epithelial cell, embryonic kidney cell line, PMID 26186194